A drug

[Properties]
- Formula: C13H19N5. H2O
- Exact mass: 263.1746
- Mol weight: 263.34

[Efficacy]
- Antihypertensive, ATP-sensitive potassium channel opener

[Targets]
- ABCC8(SUR1)/KCNJ11(KIR6.2)
- ABCC9(SUR2)/KCNJ11(KIR6.2)

[Pathways of the targets]
- ABC transporters (hsa02010)

[Class]
- Cardiovascular agent
- DG01583  ATP-sensitive potassium channel opener

The drug described above: Pinacidil (USAN)
KEGG drug D05482
Also called: Pinacidil hydrate; Pindac (TN)

[Classification]
- Anatomical Therapeutic Chemical (ATC) classification > C CARDIOVASCULAR SYSTEM > C02 ANTIHYPERTENSIVES > C02D ARTERIOLAR SMOOTH MUSCLE, AGENTS ACTING ON > C02DG Guanidine derivatives > C02DG01 Pinacidil
- Drug groups > Cardiovascular agent > DG01583  ATP-sensitive potassium channel opener
- Target-based classification of drugs > Transporters > ABC transporters > ABCC subfamily > ABCC8(SUR1)/KCNJ11(KIR6.2)
- Target-based classification of drugs > Transporters > ABC transporters > ABCC subfamily > ABCC9(SUR2)/KCNJ11(KIR6.2)

[Comment]
- Guanidine derivative
- Same as: C13729
- ATC code: C02DG01

[Cross-references]
- CAS: 85371-64-8
- PubChem: 47207151
- ChEBI: 34923
- LigandBox: D05482
- J-GLOBAL: J2.194.149B J386.145G
